FZD4
Class: G protein-coupled receptor
Family: Class Frizzled GPCRs
Genes: human FZD4; mouse Fzd4; rat Fzd4

Ligands:
1. Endogenous: norrin [Ndp] (agonist, full agonist; pKd 8.4; mouse; PMID 15035989)
2. norrin [NDP] (agonist, full agonist; human)
3. FzM1 (allosteric modulator, negative; pIC50 6.2; human; PMID 29293331, 25751279)
4. FzM1.8 (allosteric modulator, negative; pIC50 5.5-7.8; human; PMID 25751279)
5. FzM1.8 (allosteric modulator, positive; pEC50 6.4; human; PMID 29293331)